# bilirubin:oxygen oxidoreductase
KEGG reaction R02394

[Equation]
2 Bilirubin + Oxygen <=> 2 Biliverdin + 2 H2O

[Compounds]
* H2O (C00001, H2O)
* Oxygen (C00007, O2)
* Bilirubin (C00486, C33H36N4O6)
* Biliverdin (C00500, C33H34N4O6)

[Substrate-product pairs]
* Bilirubin / Biliverdin (RC01983)

[Pathways]
* Porphyrin metabolism (map00860)
* Biosynthesis of secondary metabolites (map01110)

[Enzymes]
* bilirubin oxidase (EC 1.3.3.5)

[Orthologs]
* bilirubin oxidase (K08100)

[Cross-references]
* RHEA: 20983
